4-nonylphenol
Oryzias melastigma, Comparative Toxicogenomics Database, MeSH C041594

4-nonylphenol results in increased expression of mRNA:
- 1-SF (PMID 18048097)
